Reaction: PMF (MNXM01) [side 1] + enterobactin (MNXM883) [side 2] = PMF (MNXM01) [side 2] + enterobactin (MNXM883) [side 1]
Mass and charge balanced. Transport between compartments.
Compounds:
- PMF (MNXM01; mnx:PMF), H, charge 1, SMILES [H+]
- enterobactin (MNXM883; chebi:77805), C30H26N3O15, charge -1, SMILES O=C(N[C@H]1COC(=O)[C@@H](NC(=O)C2=CC=CC(O)=C2O)COC(=O)[C@@H](NC(=O)C2=C(O)C(O)=CC=C2)COC1=O)C1=CC=CC(O)=C1[O-]

The same reaction in each source database:
- BiGG: H+ [cytosol] + Enterochelin [periplasm] = Enterochelin [cytosol] + H+ [periplasm]
- MetaCyc: enterobactin [inside] + H+ [outside] <=> enterobactin [outside] + H+ [inside]
- Rhea: enterobactin(in) + H(+)(out) = enterobactin(out) + H(+)(in)
- ModelSEED: H+ [outside] + Enterobactin [inside] = H+ [inside] + Enterobactin [outside]

Names: Enterochelin transport (secretion); enterobactin export; enterochelin transport (secretion); FEENTERtpp

Source identifiers: BiGG FEENTERtpp, MetaCyc TRANS-RXN0-496, Rhea 29435, ModelSEED rxn08508
MetaNetX MNXR151367
